Relations of Homo sapiens PRDX2 in HumanCyc, through Pathway Commons
The pairs below are inferred automatically from reactions and complexes. Any citations are for those, not for the pair itself.

PRDX2 catalyses a step that follows the step catalysed by ACOX1 [PMID 17458872]; ACOX2 [PMID 8387517]; ACOX3; AOC1 [PMID 8144586]; AOC2 [PMID 19588076]; AOC3 [PMID 8920635, 19588076]; AOX1 [PMID 43154, 10514471, 11050152, 14709625, 17519234, 21385867 and 1 more]; BZW1; CYBB; DAO [PMID 16616139]; DUOX1; DUOX2; ERO1A [PMID 11707280]; ERO1B [PMID 11707280]; GFER; HAO1; HAO2; IL4I1; LOX; LOXL1; LOXL2; LOXL3 [PMID 28065600]; LOXL4; MAOA [PMID 2764901, 3996536, 4156831, 4398930, 6408492, 8211186 and 6 more]; MAOB [PMID 3996536, 4016087, 4156831, 6788990, 10514471, 11134050 and 3 more].
PRDX2 catalyses a step that follows the step catalysed by NOX1; NOX3; NOX4 [PMID 10514471, 17519234, 18192505, 21072051, 21385867, 22438257 and 3 more]; NOX5; PAOX; PCYOX1; PIPOX [PMID 10642506, 10772957]; PNPO [PMID 10514471, 12824491, 15182361, 17519234, 21385867]; PPOX [PMID 8771201]; QSOX1; QSOX2; RNLS [PMID 25531177]; SMOX [PMID 12141946, 12727196]; SOD1 [PMID 1904126, 2853161, 3532102, 5389100, 7021796, 9849904 and 4 more]; SOD2 [PMID 10334867]; SOD3 [PMID 16087389]; SUOX [PMID 956383]; XDH [PMID 6094556, 8670112, 10514471, 17301077, 17519234, 21385867 and 1 more].
PRDX2 controls consumption of hydrogen peroxide [PMID 10514471, 17519234, 21385867]; phenolic donor.
PRDX2 controls production of phenolic radical donor.